Subunit: CASP4
Organism: Homo sapiens

Complexes listed under this subunit:
1. CASP4 x8, GSDMD x2 [PDB; PDB:6kmz]